RHEA:66464: (2E,6E,10E,14E)-geranylfarnesol + H2O = scalarane-17alpha-19-diol

Left side:
- (2E,6E,10E,14E)-geranylfarnesol: CHEBI:167138; formula C25H42O, charge 0; SMILES CC(C)=CCC/C(C)=C/CC/C(C)=C/CC/C(C)=C/CC/C(C)=C/CO
- H2O [water]: CHEBI:15377; formula H2O, charge 0; SMILES O
Right side:
- scalarane-17alpha-19-diol [scalarane-17α-19-diol]: CHEBI:167126; formula C25H44O2, charge 0; SMILES CC1(C)CCC[C@@]2(C)C1CC[C@]1(C)C2CC[C@]2(C)[C@@H](CO)[C@](C)(O)CC[C@H]21
Reaction SMILES (left to right): CC(C)=CCC/C(C)=C/CC/C(C)=C/CC/C(C)=C/CC/C(C)=C/CO.[H]O[H]>>[H][C@@]12CC[C@@](C)(O)[C@H](CO)[C@@]1(C)CCC1[C@@]3(C)CCCC(C)(C)C3CC[C@]12C
Status: approved, chemically balanced.
Cross-references: MetaCyc RXN-15755

Literature: PMID:24200803
